Relations of Homo sapiens ACSBG1 in HumanCyc, through Pathway Commons
Pathway Commons derived these pairs by rule from the database's reactions. Any PMIDs belong to those reactions, and may not test the pair.

ACSBG1 catalyses a step that follows the step catalysed by AANAT [PMID 8661026, 10722724, 10954726, 12975357, 13084583, 16371355]; ABHD5; ACAT1 [PMID 17371050]; ACAT2 [PMID 7911016, 9380443, 10954726, 12975357, 15733928, 16371355]; ACOT12 [PMID 10954726, 11696000, 12975357, 15638818, 16371355, 16423998 and 10 more]; ACOT8; ACOT9; AGPAT1 [PMID 838734, 9212163, 9461603, 10954726, 12975357, 15367102 and 9 more]; AGPAT2 [PMID 9212163, 9461603, 10954726, 12975357, 15367102, 16371355 and 8 more]; AGPAT3 [PMID 9212163, 9461603, 10954726, 12925777, 12975357, 15367102 and 13 more]; AGPAT4 [PMID 9212163, 9461603, 10954726, 12975357, 15367102, 16371355 and 8 more]; AGPAT5 [PMID 9212163, 9461603, 10954726, 12975357, 15367102, 16371355 and 9 more]; AGPS [PMID 8186247]; ALAS1 [PMID 2095458]; ALAS2 [PMID 2095458]; AWAT1; AWAT2 [PMID 10954726, 12975357, 15220349, 15671038, 16106050, 16371355 and 2 more]; BAAT [PMID 2037576, 8034703, 10884298, 10954726, 12663868, 12975357 and 2 more]; CERS1 [PMID 9872981, 10954726, 12975357, 16100120, 16371355, 16793762 and 9 more]; CERS2 [PMID 10954726, 12975357, 16100120, 16371355, 16793762, 18165233 and 9 more]; CERS3 [PMID 10954726, 12975357, 16100120, 16371355, 16793762, 18165233 and 9 more]; CERS4 [PMID 10954726, 12912983, 12975357, 16100120, 16371355, 16793762 and 9 more]; CERS5 [PMID 10954726, 12975357, 16100120, 16371355, 16793762, 18165233 and 8 more]; CERS6 [PMID 10954726, 12975357, 15823095, 16100120, 16371355, 16793762 and 10 more]; CES1 [PMID 9490062].
ACSBG1 catalyses a step that follows the step catalysed by CES2; CES4A; CES5A; CHAT [PMID 1339386, 10954726, 12975357, 16371355]; CLYBL [PMID 24334609]; COASY [PMID 10954726, 11923312, 11994049, 12975357, 14514684, 16371355]; CPT1A [PMID 9344464, 9691089, 10954726, 11356169, 11790793, 12975357 and 5 more]; CPT1B [PMID 9344464, 9691089, 10954726, 11356169, 11790793, 12975357 and 4 more]; CPT1C; CPT2 [PMID 1528846]; CRAT [PMID 12526798]; CROT [PMID 10486279]; DGAT1 [PMID 9756920, 10954726, 11481335, 11672446, 12975357, 14521909 and 2 more]; DGAT2 [PMID 9756920, 10954726, 11481335, 11672446, 12975357, 14521909 and 2 more]; DLAT [PMID 2198287]; ELOVL1 [PMID 10954726, 12371743, 12975357, 16036915, 16371355, 18728184 and 2 more]; ELOVL2 [PMID 10954726, 12371743, 12975357, 16371355, 20937905]; ELOVL4 [PMID 10954726, 12975357, 16036915, 16371355, 18329855, 18728184]; FAAH [PMID 9122178, 9822713]; FAAH2 [PMID 17015445]; FAR1 [PMID 10954726, 12975357, 15220348, 16371355]; FAR2 [PMID 10954726, 12975357, 15220348, 16371355]; FASN [PMID 7567999, 10954726, 12689621, 12975357, 16371355]; GCAT; GLYAT.
ACSBG1 catalyses a step that follows the step catalysed by GLYATL1; GLYATL2; GNPAT [PMID 8186247, 9536089, 10553003, 10954726, 12975357, 16371355]; GNPNAT1 [PMID 10954726, 12975357, 16371355, 18675810]; GPAM [PMID 10954726, 12975357, 16371355, 18238778, 18718904, 19336658]; GPAT2 [PMID 10954726, 12975357, 16371355, 18238778, 18718904, 19336658]; GPAT3 [PMID 9212163, 9461603, 10954726, 12975357, 15367102, 16371355 and 8 more]; GPAT4 [PMID 9212163, 9461603, 10954726, 12975357, 15367102, 16371355 and 10 more]; HGSNAT; HIBCH [PMID 13457352]; HMGCR [PMID 1967820, 10698924, 10954726, 12975357, 16371355]; HMGCS1 [PMID 7913309, 10954726, 12975357, 16371355]; HMGCS2 [PMID 7893153]; KAT2A [PMID 29211711]; LCLAT1 [PMID 9212163, 9461603, 10954726, 12975357, 15152008, 15367102 and 10 more]; LPCAT1 [PMID 9212163, 9461603, 10954726, 12975357, 15367102, 15485873 and 14 more]; LPCAT2 [PMID 10954726, 12975357, 16243729, 16371355, 16704971, 16864775 and 4 more]; LPCAT3 [PMID 10954726, 12975357, 16243729, 16371355, 16704971, 16864775 and 7 more]; LPCAT4 [PMID 9212163, 9461603, 10954726, 12975357, 15367102, 15485873 and 17 more]; LRAT; MBOAT1 [PMID 10954726, 12975357, 16371355, 18195019, 18287005, 18458083 and 3 more]; MBOAT2 [PMID 10954726, 12975357, 16243729, 16371355, 16704971, 16864775 and 7 more]; MBOAT7 [PMID 10954726, 12975357, 16371355, 18094042, 18772128]; MOGAT1 [PMID 10954726, 12618427, 12824082, 12975357, 14970677, 16371355 and 1 more]; MOGAT2 [PMID 10954726, 12618427, 12824082, 12975357, 14970677, 16371355 and 1 more].
ACSBG1 catalyses a step that follows the step catalysed by MOGAT3 [PMID 10954726, 12618427, 12824082, 12975357, 14970677, 16371355 and 1 more]; NAA20 [PMID 18570629]; NAA25 [PMID 18570629]; NAAA [PMID 10431820, 22040171]; NAGS [PMID 7126172]; NAT1 [PMID 9024171, 10954726, 12975357, 16371355, 19842618]; NAT2 [PMID 9024171, 10954726, 12975357, 16371355, 19842618]; NAT8; NMT1 [PMID 3006923, 7797518, 8124721, 8151761, 9353336, 9506952 and 4 more]; NMT2 [PMID 1548743, 3006923, 9353336, 9506952, 10954726, 11527981 and 3 more]; SAT1 [PMID 1985966, 7873553, 8360194, 10954726, 12975357, 15784477 and 1 more]; SAT2; SOAT1 [PMID 8049197, 8407899, 9020103, 9756920, 9857049, 10438503 and 6 more]; SOAT2 [PMID 8049197, 8407899, 9756920, 10438503, 10954726, 11584272 and 4 more]; SPTLC1 [PMID 9363775, 10722674, 10954726, 12975357, 16371355, 17023427 and 10 more]; SPTLC2 [PMID 9363775, 10722674, 10954726, 12975357, 16371355, 17023427 and 10 more]; SPTLC3 [PMID 9363775, 10722674, 10954726, 12975357, 16371355, 17023427 and 10 more]; SPTSSA [PMID 9363775, 10722674, 10954726, 12975357, 16371355, 17023427 and 10 more].
ACSBG1 catalyses a step that precedes the step catalysed by AK1; AK2 [PMID 5484814, 6182143, 10954726, 12975357, 16371355]; AK3; AK4; AK5 [PMID 10215863]; AK7; AK8; AMPD1 [PMID 1429593, 9857047, 10954726, 12975357, 16371355]; AMPD2 [PMID 1429593, 7646062, 9857047, 10954726, 12975357, 15646034 and 1 more]; AMPD3 [PMID 1429593, 9857047, 10954726, 12975357, 16371355]; AWAT1; AWAT2; CERS5 [PMID 16100120]; CERS6 [PMID 15823095, 25295788]; CPT1A; CPT1B [PMID 9344464]; CPT1C; CPT2 [PMID 1528846]; FAR1 [PMID 15220348]; FAR2; GNPAT [PMID 9536089]; NT5C1A [PMID 8967393, 11133996]; NT5C1B [PMID 10954726, 11690631, 12750059, 12975357, 16371355]; NT5C2; NT5C3A.
ACSBG1 catalyses a step that precedes the step catalysed by NT5E; SOAT1 [PMID 9020103, 9857049]; SOAT2 [PMID 9756920]; SPTLC1 [PMID 9363775]; SPTLC2 [PMID 9363775]; SPTLC3 [PMID 9363775]; SPTSSA [PMID 9363775].